microcin B17 biosynthesis

Organisms with evidence: Escherichia coli, Escherichia coli str. K-12 substr. MG1655
Source: MetaCyc
The source copy stores no step order; order and directions below are inferred from shared metabolites.

Reaction steps:
1. 8 ATP + microcin B17 precursor peptide (McbA) + 8 oxygen => 8 ADP + 8 phosphate + microcin B17 precursor peptide containing azole residues + 8 hydrogen peroxide + 8 H+ (EC 6.2.2.2, 1.3.3.16; RXN-21200)
   enzyme: microcin B17 azoline synthase [Escherichia coli], encoded by mcbD (P23186), mcbC (P23185), mcbB (P23184)
2. microcin B17 precursor peptide containing azole residues + H2O => a peptide + microcin B17 (EC 3.4.24.-; RXN-21204)
   enzyme: microcin B17 precursor protease [Escherichia coli], encoded by tldE (b4235), tldD (b3244); located in cytosol
3. microcin B17 + H+ [out] => microcin B17 [out] + H+ (TRANS-RXN-394)
   enzyme: microcin B17 exporter mcbE subunit, gene not recorded

Genes (5): mcbD, mcbC, mcbB, tldE, tldD

Identifier: PWY-8119
Synonyms: MccB17 biosynthesis
Pathway class: Antibiotic Biosynthesis
Expected taxonomic range: Enterobacteriaceae
